Ligand: Nlgn3
Organism: Rattus norvegicus
Protein name: Neuroligin-3

Receptors in cell-cell communication lists:
1. Nrxn1 (Neurexin-1): listed by ConnectomeDB2025; PMID 8576240
2. Nrxn2 (Neurexin-2): listed by ConnectomeDB2025; PMID 8576240
3. Nrxn3 (Neurexin-3): listed by ConnectomeDB2025; PMID 8576240
4. Ptprd: listed by ConnectomeDB2025; inferred from the human pair; PMID 33758193